One subsystem of Human-GEM, a genome-scale metabolic model of Homo sapiens: 4012 reactions and 533 genes (part 12 of 22).

reaction | equation | compartment | EC | gene rule | PMID
transport of citrate (extracellular to cytosol) | citrate [extracellular] + Na+ [extracellular] => citrate [cytosol] + Na+ [cytosol] | several | - | SLC13A2 or SLC13A5 | -
transport of citrate (extracellular to cytosol) | citrate [extracellular] + 2 Na+ [extracellular] => citrate [cytosol] + 2 Na+ [cytosol] | several | - | SLC13A2 | -
transport of citrate (extracellular to cytosol) | citrate [extracellular] + 3 Na+ [extracellular] => citrate [cytosol] + 3 Na+ [cytosol] | several | - | SLC13A3 | 12739168, 12915942
transport of citrate (extracellular to cytosol) | citrate [extracellular] + 4 Na+ [extracellular] => citrate [cytosol] + 4 Na+ [cytosol] | several | - | SLC13A5 | 12915942
transport of Na+ and Pi (extracellular to cytosol) | Na+ [extracellular] + Pi [extracellular] => Na+ [cytosol] + Pi [cytosol] | several | - | SLC17A1 | 12811560
transport of prostaglandin F2alpha (extracellular to cytosol) | prostaglandin F2alpha [extracellular] => prostaglandin F2alpha [cytosol] | several | - | SLC22A2 or SLCO2A1 or SLC22A1 | 12883891, 12856180, 11023036, 1554704, 18021224, 4553030, 793184, 8725559, 8781017, 12739169
transport of prostaglandin D2 (extracellular to cytosol) | prostaglandin D2 [extracellular] => prostaglandin D2 [cytosol] | several | - | SLCO2A1 | 12883891, 12856180, 11023036, 1554704, 18021224, 4553030, 793184, 8725559, 8781017, 12739169
transport of alpha-tocotrienol (cytosol to extracellular) | alpha-tocotrienol [cytosol] <=> alpha-tocotrienol [extracellular] | several | - | - | -
transport of gamma-tocotrienol (extracellular to cytosol) | gamma-tocotrienol [extracellular] => gamma-tocotrienol [cytosol] | several | - | - | -
transport of gamma-tocotrienol (cytosol to endoplasmic reticulum) | gamma-tocotrienol [cytosol] <=> gamma-tocotrienol [endoplasmic reticulum] | several | - | - | -
transport of gamma-tocopherol (cytosol to extracellular) | gamma-tocopherol [cytosol] <=> gamma-tocopherol [extracellular] | several | - | - | -
transport of alpha-tocopherol (cytosol to extracellular) | alpha-tocopherol [cytosol] <=> alpha-tocopherol [extracellular] | several | - | NPC1L1 or SCARB1 | -
transport of hydrogen-cyanide (cytosol to extracellular) | hydrogen-cyanide [cytosol] <=> hydrogen-cyanide [extracellular] | several | - | - | -
transport of retinol (extracellular to cytosol) | retinol [extracellular] => retinol [cytosol] | several | - | (RBP1 and STRA6 and RBP4) or (RBP2 and STRA6 and RBP4) | -
transport of retinol (cytosol to endoplasmic reticulum) | retinol [cytosol] <=> retinol [endoplasmic reticulum] | several | - | - | -
transport of benzo[a]pyrene (extracellular to cytosol) | benzo[a]pyrene [extracellular] => benzo[a]pyrene [cytosol] | several | - | - | -
transport of naphthalene (extracellular to cytosol) | naphthalene [extracellular] => naphthalene [cytosol] | several | - | - | -
transport of aflatoxin B1 (extracellular to cytosol) | aflatoxin B1 [extracellular] => aflatoxin B1 [cytosol] | several | - | - | -
transport of trichloroethene (extracellular to cytosol) | trichloroethene [extracellular] => trichloroethene [cytosol] | several | - | - | -
transport of bromobenzene (extracellular to cytosol) | bromobenzene [extracellular] => bromobenzene [cytosol] | several | - | - | -
transport of 7,12-dimethylbenz[a]anthracene (extracellular to cytosol) | 7,12-dimethylbenz[a]anthracene [extracellular] => 7,12-dimethylbenz[a]anthracene [cytosol] | several | - | - | -
transport of 4-(n-nitrosomethylamino)-1-(3-pyridyl)-1-butanone (extracellular to cytosol) | 4-(n-nitrosomethylamino)-1-(3-pyridyl)-1-butanone [extracellular] => 4-(n-nitrosomethylamino)-1-(3-pyridyl)-1-butanone [cytosol] | several | - | - | -
transport of 1-nitronaphthalene (extracellular to cytosol) | 1-nitronaphthalene [extracellular] => 1-nitronaphthalene [cytosol] | several | - | - | -
transport of 1,1-dichloroethylene (extracellular to cytosol) | 1,1-dichloroethylene [extracellular] => 1,1-dichloroethylene [cytosol] | several | - | - | -
transport of 1,2-dibromoethane (extracellular to cytosol) | 1,2-dibromoethane [extracellular] => 1,2-dibromoethane [cytosol] | several | - | - | -
transport of heparan sulfate proteoglycan (Golgi apparatus to extracellular) | heparan sulfate proteoglycan [Golgi apparatus] => heparan sulfate proteoglycan [extracellular] | several | - | - | -
transport of heparan sulfate proteoglycan (extracellular to lysosome) | heparan sulfate proteoglycan [extracellular] => heparan sulfate proteoglycan [lysosome] | several | - | - | -
transport of xylitol (cytosol to extracellular) | xylitol [cytosol] <=> xylitol [extracellular] | several | - | - | -
transport of keratan sulfate I (Golgi apparatus to extracellular) | keratan sulfate I [Golgi apparatus] => keratan sulfate I [extracellular] | several | - | - | -
transport of keratan sulfate I (extracellular to lysosome) | keratan sulfate I [extracellular] => keratan sulfate I [lysosome] | several | - | - | -
transport of keratan sulfate II (core 2-linked) (Golgi apparatus to extracellular) | keratan sulfate II (core 2-linked) [Golgi apparatus] => keratan sulfate II (core 2-linked) [extracellular] | several | - | - | -
transport of keratan sulfate II (core 2-linked) (extracellular to lysosome) | keratan sulfate II (core 2-linked) [extracellular] => keratan sulfate II (core 2-linked) [lysosome] | several | - | - | -
transport of keratan sulfate II (core 4-linked) (Golgi apparatus to extracellular) | keratan sulfate II (core 4-linked) [Golgi apparatus] => keratan sulfate II (core 4-linked) [extracellular] | several | - | - | -
transport of keratan sulfate II (core 4-linked) (extracellular to lysosome) | keratan sulfate II (core 4-linked) [extracellular] => keratan sulfate II (core 4-linked) [lysosome] | several | - | - | -
transport of chondroitin sulfate A (GalNAc4S-GlcA) proteoglycan (Golgi apparatus to extracellular) | chondroitin sulfate A (GalNAc4S-GlcA) proteoglycan [Golgi apparatus] => chondroitin sulfate A (GalNAc4S-GlcA) proteoglycan [extracellular] | several | - | - | -
transport of chondroitin sulfate A (GalNAc4S-GlcA) proteoglycan (extracellular to lysosome) | chondroitin sulfate A (GalNAc4S-GlcA) proteoglycan [extracellular] => chondroitin sulfate A (GalNAc4S-GlcA) proteoglycan [lysosome] | several | - | - | -
transport of chondroitin sulfate B - dermatan sulfate (IdoA2S-GalNAc4S) proteoglycan (Golgi apparatus to extracellular) | chondroitin sulfate B - dermatan sulfate (IdoA2S-GalNAc4S) proteoglycan [Golgi apparatus] => chondroitin sulfate B - dermatan sulfate (IdoA2S-GalNAc4S) proteoglycan [extracellular] | several | - | - | -
transport of chondroitin sulfate B - dermatan sulfate (IdoA2S-GalNAc4S) proteoglycan (extracellular to lysosome) | chondroitin sulfate B - dermatan sulfate (IdoA2S-GalNAc4S) proteoglycan [extracellular] => chondroitin sulfate B - dermatan sulfate (IdoA2S-GalNAc4S) proteoglycan [lysosome] | several | - | - | -
transport of chondroitin sulfate C (GalNAc6S-GlcA) proteoglycan (Golgi apparatus to extracellular) | chondroitin sulfate C (GalNAc6S-GlcA) proteoglycan [Golgi apparatus] => chondroitin sulfate C (GalNAc6S-GlcA) proteoglycan [extracellular] | several | - | - | -
transport of chondroitin sulfate C (GalNAc6S-GlcA) proteoglycan (extracellular to lysosome) | chondroitin sulfate C (GalNAc6S-GlcA) proteoglycan [extracellular] => chondroitin sulfate C (GalNAc6S-GlcA) proteoglycan [lysosome] | several | - | - | -
transport of chondroitin sulfate D (GlcNAc6S-GlcA2S) proteoglycan (Golgi apparatus to extracellular) | chondroitin sulfate D (GlcNAc6S-GlcA2S) proteoglycan [Golgi apparatus] => chondroitin sulfate D (GlcNAc6S-GlcA2S) proteoglycan [extracellular] | several | - | - | -
transport of chondroitin sulfate D (GlcNAc6S-GlcA2S) proteoglycan (extracellular to lysosome) | chondroitin sulfate D (GlcNAc6S-GlcA2S) proteoglycan [extracellular] => chondroitin sulfate D (GlcNAc6S-GlcA2S) proteoglycan [lysosome] | several | - | - | -
transport of chondroitin sulfate E (GalNAc4,6diS-GlcA) proteoglycan (Golgi apparatus to extracellular) | chondroitin sulfate E (GalNAc4,6diS-GlcA) proteoglycan [Golgi apparatus] => chondroitin sulfate E (GalNAc4,6diS-GlcA) proteoglycan [extracellular] | several | - | - | -
transport of chondroitin sulfate E (GalNAc4,6diS-GlcA) proteoglycan (extracellular to lysosome) | chondroitin sulfate E (GalNAc4,6diS-GlcA) proteoglycan [extracellular] => chondroitin sulfate E (GalNAc4,6diS-GlcA) proteoglycan [lysosome] | several | - | - | -
transport of PA6 (Golgi apparatus to extracellular) | PA6 [Golgi apparatus] => PA6 [extracellular] | several | - | - | -
transport of PA6 (extracellular to lysosome) | PA6 [extracellular] => PA6 [lysosome] | several | - | - | -
transport of n2m2nmasn (Golgi apparatus to extracellular) | n2m2nmasn [Golgi apparatus] <=> n2m2nmasn [extracellular] | several | - | - | -
transport of n2m2nmasn (extracellular to lysosome) | n2m2nmasn [extracellular] => n2m2nmasn [lysosome] | several | - | - | -
transport of 2-acetyl-1-alkyl-sn-glycero-3-phosphocholine (cytosol to extracellular) | 2-acetyl-1-alkyl-sn-glycero-3-phosphocholine [cytosol] <=> 2-acetyl-1-alkyl-sn-glycero-3-phosphocholine [extracellular] | several | - | - | -
transport of 1-organyl-2-lyso-sn-glycero-3-phosphocholine (cytosol to extracellular) | 1-organyl-2-lyso-sn-glycero-3-phosphocholine [cytosol] <=> 1-organyl-2-lyso-sn-glycero-3-phosphocholine [extracellular] | several | - | - | -
transport of apoC-lys (cytosol to extracellular) | apoC-lys [cytosol] <=> apoC-lys [extracellular] | several | - | - | -
ATP-driven transport of 1-methylnicotinamide (cytosol to extracellular) | 1-methylnicotinamide [cytosol] + ATP [cytosol] + H2O [cytosol] => 1-methylnicotinamide [extracellular] + ADP [cytosol] + H+ [cytosol] + Pi [cytosol] | several | - | - | -
transport of 1-methylnicotinamide (cytosol to extracellular) | 1-methylnicotinamide [cytosol] <=> 1-methylnicotinamide [extracellular] | several | - | SLC22A2 or SLC22A1 | -
transport of cys-gly (extracellular to cytosol) | cys-gly [extracellular] + 2 H+ [extracellular] => cys-gly [cytosol] + 2 H+ [cytosol] | several | - | SLC15A1 or SLC15A2 | -
transport of PNP (cytosol to extracellular) | PNP [cytosol] <=> PNP [extracellular] | several | - | - | -
transport of cAMP (cytosol to extracellular) | ATP [cytosol] + cAMP [cytosol] + H2O [cytosol] => ADP [cytosol] + cAMP [extracellular] + H+ [cytosol] + Pi [cytosol] | several | - | ABCC5 or ABCC11 or ABCC4 | -
transport of cGMP (cytosol to extracellular) | ATP [cytosol] + cGMP [cytosol] + H2O [cytosol] => ADP [cytosol] + cGMP [extracellular] + H+ [cytosol] + Pi [cytosol] | several | - | ABCC5 or ABCC11 or ABCC4 | -
transport of heme (cytosol to extracellular) | heme [cytosol] <=> heme [extracellular] | several | - | SLC46A1 | 17129779
transport of NAD+ (cytosol to extracellular) | NAD+ [cytosol] => NAD+ [extracellular] | several | - | - | -
transport of ADP (cytosol to extracellular) | ADP [cytosol] => ADP [extracellular] | several | - | - | -
transport of CTP (cytosol to extracellular) | CTP [cytosol] => CTP [extracellular] | several | - | - | -
transport of CO (cytosol to extracellular) | CO [cytosol] <=> CO [extracellular] | several | - | - | -
transport of ethanolamine (cytosol to extracellular) | ethanolamine [cytosol] <=> ethanolamine [extracellular] | several | - | - | -
transport of dITP (cytosol to extracellular) | dITP [cytosol] <=> dITP [extracellular] | several | - | - | -
transport of hemoglobin (cytosol to extracellular) | hemoglobin [cytosol] <=> hemoglobin [extracellular] | several | - | - | 12883891, 12856180, 11023036, 1554704, 18021224, 4553030, 793184, 8725559, 8781017, 12739169
transport of selenate (extracellular to cytosol) | Na+ [extracellular] + selenate [extracellular] => Na+ [cytosol] + selenate [cytosol] | several | - | SLC13A1 | -
transport of ADP-ribose (cytosol to extracellular) | ADP-ribose [cytosol] <=> ADP-ribose [extracellular] | several | - | CD38 | -
transport of dihydroneopterin (cytosol to extracellular) | dihydroneopterin [cytosol] <=> dihydroneopterin [extracellular] | several | - | - | -
transport of 6beta-hydroxytestosterone (cytosol to extracellular) | 6beta-hydroxytestosterone [cytosol] <=> 6beta-hydroxytestosterone [extracellular] | several | - | - | -
transport of estrone-glucuronide (cytosol to extracellular) | ATP [cytosol] + estrone-glucuronide [cytosol] + H2O [cytosol] => ADP [cytosol] + estrone-glucuronide [extracellular] + H+ [cytosol] + Pi [cytosol] | several | - | ABCC3 | -
transport of androsterone-glucuronide (cytosol to extracellular) | androsterone-glucuronide [cytosol] + ATP [cytosol] + H2O [cytosol] => ADP [cytosol] + androsterone-glucuronide [extracellular] + H+ [cytosol] + Pi [cytosol] | several | - | ABCC1 | -
transport of 5alpha-dihydrotestosterone-sulfate (cytosol to extracellular) | 5alpha-dihydrotestosterone-sulfate [cytosol] <=> 5alpha-dihydrotestosterone-sulfate [extracellular] | several | - | - | -
transport of testosterone sulfate (cytosol to extracellular) | testosterone sulfate [cytosol] <=> testosterone sulfate [extracellular] | several | - | - | -
transport of etiocholan-3alpha-ol-17-one 3-glucuronide (cytosol to extracellular) | ATP [cytosol] + etiocholan-3alpha-ol-17-one 3-glucuronide [cytosol] + H2O [cytosol] => ADP [cytosol] + etiocholan-3alpha-ol-17-one 3-glucuronide [extracellular] + H+ [cytosol] + Pi [cytosol] | several | - | ABCC1 | -
transport of 16-glucuronide-estriol (cytosol to extracellular) | 16-glucuronide-estriol [cytosol] + ATP [cytosol] + H2O [cytosol] => 16-glucuronide-estriol [extracellular] + ADP [cytosol] + H+ [cytosol] + Pi [cytosol] | several | - | ABCC1 | -
transport of 5alpha-dihydrotestosterone-glucuronide (cytosol to extracellular) | 5alpha-dihydrotestosterone-glucuronide [cytosol] + ATP [cytosol] + H2O [cytosol] => 5alpha-dihydrotestosterone-glucuronide [extracellular] + ADP [cytosol] + H+ [cytosol] + Pi [cytosol] | several | - | ABCC1 | -
transport of vitamin D2 (cytosol to extracellular) | vitamin D2 [cytosol] <=> vitamin D2 [extracellular] | several | - | - | -
transport of 25-hydroxyvitamin D2 (cytosol to extracellular) | 25-hydroxyvitamin D2 [cytosol] <=> 25-hydroxyvitamin D2 [extracellular] | several | - | - | -
transport of calcidiol (cytosol to extracellular) | calcidiol [cytosol] <=> calcidiol [extracellular] | several | - | - | -
transport of [protein]-L-lysine (cytosol to extracellular) | [protein]-L-lysine [cytosol] <=> [protein]-L-lysine [extracellular] | several | - | - | -
transport of debrisoquin (cytosol to extracellular) | debrisoquin [cytosol] <=> debrisoquin [extracellular] | several | - | SLC22A2 | -
transport of 4-hydroxy-debrisoquine (cytosol to extracellular) | 4-hydroxy-debrisoquine [cytosol] <=> 4-hydroxy-debrisoquine [extracellular] | several | - | - | -
transport of 4-nitrocatechol (cytosol to extracellular) | 4-nitrocatechol [cytosol] <=> 4-nitrocatechol [extracellular] | several | - | - | -
transport of coumarin (cytosol to extracellular) | coumarin [cytosol] <=> coumarin [extracellular] | several | - | - | -
transport of umbelliferone (cytosol to extracellular) | umbelliferone [cytosol] <=> umbelliferone [extracellular] | several | - | - | -
transport of antipyrine (cytosol to extracellular) | antipyrine [cytosol] <=> antipyrine [extracellular] | several | - | - | -
transport of edaravone (cytosol to extracellular) | edaravone [cytosol] <=> edaravone [extracellular] | several | - | - | -
transport of omeprazole (cytosol to extracellular) | omeprazole [cytosol] <=> omeprazole [extracellular] | several | - | - | -
transport of 5-hydroxy-omeprazole (cytosol to extracellular) | 5-hydroxy-omeprazole [cytosol] <=> 5-hydroxy-omeprazole [extracellular] | several | - | - | -
transport of paclitaxel (cytosol to extracellular) | paclitaxel [cytosol] <=> paclitaxel [extracellular] | several | - | - | -
transport of 6-hydroxypaclitaxel (cytosol to extracellular) | 6-hydroxypaclitaxel [cytosol] <=> 6-hydroxypaclitaxel [extracellular] | several | - | - | -
transport of tolbutamide (cytosol to extracellular) | tolbutamide [cytosol] <=> tolbutamide [extracellular] | several | - | - | -
transport of 4-hydroxy-tolbutamide (cytosol to extracellular) | 4-hydroxy-tolbutamide [cytosol] <=> 4-hydroxy-tolbutamide [extracellular] | several | - | - | -
transport of nifedipine (cytosol to extracellular) | nifedipine [cytosol] <=> nifedipine [extracellular] | several | - | - | -
transport of hydroxy-nifedipine (cytosol to extracellular) | hydroxy-nifedipine [cytosol] <=> hydroxy-nifedipine [extracellular] | several | - | - | -
transport of ebastine (cytosol to extracellular) | ebastine [cytosol] <=> ebastine [extracellular] | several | - | - | -
transport of hydroxylated-ebastine (cytosol to extracellular) | hydroxylated-ebastine [cytosol] <=> hydroxylated-ebastine [extracellular] | several | - | - | -
transport of deoxyribose (cytosol to extracellular) | deoxyribose [cytosol] <=> deoxyribose [extracellular] | several | - | - | -
transport of 2-methylcitrate (cytosol to extracellular) | 2-methylcitrate [cytosol] <=> 2-methylcitrate [extracellular] | several | - | - | -
transport of 3,4-dihydroxyphenylethyleneglycol (cytosol to extracellular) | 3,4-dihydroxyphenylethyleneglycol [cytosol] <=> 3,4-dihydroxyphenylethyleneglycol [extracellular] | several | - | - | -
transport of norepinephrine sulfate (cytosol to extracellular) | norepinephrine sulfate [cytosol] => norepinephrine sulfate [extracellular] | several | - | - | -
transport of 4-nitrophenyl-sulfate (cytosol to extracellular) | 4-nitrophenyl-sulfate [cytosol] <=> 4-nitrophenyl-sulfate [extracellular] | several | - | - | -
transport of 4-pyridoxate (cytosol to extracellular) | 4-pyridoxate [cytosol] + ATP [cytosol] + H2O [cytosol] => 4-pyridoxate [extracellular] + ADP [cytosol] + H+ [cytosol] + Pi [cytosol] | several | - | - | -
transport of 5-alpha-dihydrotestosterone (cytosol to extracellular) | 5-alpha-dihydrotestosterone [cytosol] <=> 5-alpha-dihydrotestosterone [extracellular] | several | - | - | -
transport of gal-glcnac-gal-globoside (cytosol to extracellular) | gal-glcnac-gal-globoside [cytosol] <=> gal-glcnac-gal-globoside [extracellular] | several | - | - | -
transport of sialyl(1,3)-sialyl(2,6)-galactosylgloboside (cytosol to extracellular) | sialyl(1,3)-sialyl(2,6)-galactosylgloboside [cytosol] <=> sialyl(1,3)-sialyl(2,6)-galactosylgloboside [extracellular] | several | - | - | -
transport of sialyl(2,3)-sialyl(2,6)-galactosylgloboside (cytosol to extracellular) | sialyl(2,3)-sialyl(2,6)-galactosylgloboside [cytosol] <=> sialyl(2,3)-sialyl(2,6)-galactosylgloboside [extracellular] | several | - | - | -
transport of disialylgalactosylgloboside (cytosol to extracellular) | disialylgalactosylgloboside [cytosol] <=> disialylgalactosylgloboside [extracellular] | several | - | - | -
transport of digalactosylceramidesulfate (cytosol to extracellular) | digalactosylceramidesulfate [cytosol] <=> digalactosylceramidesulfate [extracellular] | several | - | - | -
transport of fucosyl-galactosylgloboside (cytosol to extracellular) | fucosyl-galactosylgloboside [cytosol] <=> fucosyl-galactosylgloboside [extracellular] | several | - | - | -
transport of acetyl-CoA (cytosol to Golgi apparatus) | acetyl-CoA [cytosol] <=> acetyl-CoA [Golgi apparatus] | several | - | SLC33A1 | -
transport of 9-O-acetylated-GD3 (cytosol to extracellular) | 9-O-acetylated-GD3 [cytosol] <=> 9-O-acetylated-GD3 [extracellular] | several | - | - | -
transport of 9-O-acetylated-GT3 (cytosol to extracellular) | 9-O-acetylated-GT3 [cytosol] <=> 9-O-acetylated-GT3 [extracellular] | several | - | - | -
transport of sphinganine-1-phosphate (cytosol to extracellular) | sphinganine-1-phosphate [cytosol] <=> sphinganine-1-phosphate [extracellular] | several | - | - | -
transport of sphingosylphosphorylcholine (cytosol to extracellular) | sphingosylphosphorylcholine [cytosol] <=> sphingosylphosphorylcholine [extracellular] | several | - | - | -
transport of galgalgalthcrm heparan sulfate (cytosol to extracellular) | galgalgalthcrm heparan sulfate [cytosol] <=> galgalgalthcrm heparan sulfate [extracellular] | several | - | - | -
transport of G00043 (cytosol to extracellular) | fucacgalfucgalacglcgalgluside heparan sulfate [cytosol] <=> fucacgalfucgalacglcgalgluside heparan sulfate [extracellular] | several | - | - | -
transport of fucgalfucgalacglcgalgluside heparan sulfate (cytosol to extracellular) | fucgalfucgalacglcgalgluside heparan sulfate [cytosol] <=> fucgalfucgalacglcgalgluside heparan sulfate [extracellular] | several | - | - | -
transport of glycolipid (cytosol to extracellular) | Leb Glycolipid [cytosol] <=> Leb Glycolipid [extracellular] | several | - | - | -
transport of galfuc12gal14acglcgalgluside heparan sulfate (cytosol to extracellular) | galfuc12gal14acglcgalgluside heparan sulfate [cytosol] <=> galfuc12gal14acglcgalgluside heparan sulfate [extracellular] | several | - | - | -
transport of type III A glycolipid (cytosol to extracellular) | type III A glycolipid [cytosol] <=> type III A glycolipid [extracellular] | several | - | - | -
transport of type IIIAb (cytosol to extracellular) | type IIIAb [cytosol] <=> type IIIAb [extracellular] | several | - | - | -
transport of galgalfucfucgalacglcgalacglcgal14acglcgalgluside heparan sulfate (cytosol to extracellular) | galgalfucfucgalacglcgalacglcgal14acglcgalgluside heparan sulfate [cytosol] <=> galgalfucfucgalacglcgalacglcgal14acglcgalgluside heparan sulfate [extracellular] | several | - | - | -
transport of fucfucfucgalacglc13galacglcgal14acglcgalgluside heparan sulfate (cytosol to extracellular) | fucfucfucgalacglc13galacglcgal14acglcgalgluside heparan sulfate [cytosol] <=> fucfucfucgalacglc13galacglcgal14acglcgalgluside heparan sulfate [extracellular] | several | - | - | -
transport of fucfuc132galacglcgal14acglcgalgluside heparan sulfate (cytosol to extracellular) | fucfuc132galacglcgal14acglcgalgluside heparan sulfate [cytosol] <=> fucfuc132galacglcgal14acglcgalgluside heparan sulfate [extracellular] | several | - | - | -
transport of fucfucfucgalacglcgal14acglcgalgluside heparan sulfate (cytosol to extracellular) | fucfucfucgalacglcgal14acglcgalgluside heparan sulfate [cytosol] <=> fucfucfucgalacglcgal14acglcgalgluside heparan sulfate [extracellular] | several | - | - | -
transport of IV3Neu5Ac,III4Fuc-Lc4Cer (cytosol to extracellular) | IV3Neu5Ac,III4Fuc-Lc4Cer [cytosol] <=> IV3Neu5Ac,III4Fuc-Lc4Cer [extracellular] | several | - | - | -
transport of lacto-N-fucopentaosyl-III-ceramide (cytosol to extracellular) | lacto-N-fucopentaosyl-III-ceramide [cytosol] <=> lacto-N-fucopentaosyl-III-ceramide [extracellular] | several | - | - | -
transport of 3,8-LD1 (cytosol to extracellular) | 3,8-LD1 [cytosol] <=> 3,8-LD1 [extracellular] | several | - | - | -
transport of III3Fuc-nLc6Cer (cytosol to extracellular) | III3Fuc-nLc6Cer [cytosol] <=> III3Fuc-nLc6Cer [extracellular] | several | - | - | -
transport of VI3NeuAc-nLc6Cer (cytosol to extracellular) | VI3NeuAc-nLc6Cer [cytosol] <=> VI3NeuAc-nLc6Cer [extracellular] | several | - | - | -
transport of L-arabinose (cytosol to extracellular) | L-arabinose [cytosol] <=> L-arabinose [extracellular] | several | - | - | -
transport of L-arabitol (cytosol to extracellular) | L-arabitol [cytosol] => L-arabitol [extracellular] | several | - | - | -
transport of acetone (extracellular to cytosol) | acetone [extracellular] <=> acetone [cytosol] | several | - | - | -
transport of acetone (mitochondria to cytosol) | acetone [mitochondria] <=> acetone [cytosol] | several | - | - | -
transport of chitin-component (cytosol to extracellular) | chitin-component [cytosol] <=> chitin-component [extracellular] | several | - | - | -
transport of H2O2 (cytosol to extracellular) | H2O2 [cytosol] <=> H2O2 [extracellular] | several | - | AQP3 or AQP8 or AQP9 | 20724658, 31546170
transport of 2,6-dimethylheptanoyl-carnitine (cytosol to extracellular) | 2,6-dimethylheptanoyl-carnitine [cytosol] <=> 2,6-dimethylheptanoyl-carnitine [extracellular] | several | - | - | -
transport of 1-alkyl-2-lysoglycerol-3-phosphocholine (cytosol to extracellular) | 1-alkyl-2-lysoglycerol-3-phosphocholine [cytosol] <=> 1-alkyl-2-lysoglycerol-3-phosphocholine [extracellular] | several | - | - | -
transport of tyramine-O-sulfate (cytosol to extracellular) | tyramine-O-sulfate [cytosol] => tyramine-O-sulfate [extracellular] | several | - | - | -
transport of maltodecaose (cytosol to extracellular) | maltodecaose [cytosol] <=> maltodecaose [extracellular] | several | - | - | -
transport of maltose (cytosol to extracellular) | maltose [cytosol] <=> maltose [extracellular] | several | - | - | -
transport of androsterone (cytosol to extracellular) | androsterone [cytosol] <=> androsterone [extracellular] | several | - | - | -
transport of limonene (cytosol to extracellular) | limonene [cytosol] <=> limonene [extracellular] | several | - | - | -
transport of (-)-trans-carveol (cytosol to extracellular) | (-)-trans-carveol [cytosol] <=> (-)-trans-carveol [extracellular] | several | - | - | -
transport of perillyl alcohol (cytosol to extracellular) | perillyl alcohol [cytosol] <=> perillyl alcohol [extracellular] | several | - | - | -
transport of (+)-alpha-pinene (cytosol to extracellular) | (+)-alpha-pinene [cytosol] <=> (+)-alpha-pinene [extracellular] | several | - | - | -
transport of alpha-pinene-oxide (cytosol to extracellular) | alpha-pinene-oxide [cytosol] <=> alpha-pinene-oxide [extracellular] | several | - | - | -
transport of aquacob(III)alamin (extracellular to cytosol) | aquacob(III)alamin [extracellular] => aquacob(III)alamin [cytosol] | several | - | - | -
transport of cytosine (cytosol to extracellular) | cytosine [cytosol] <=> cytosine [extracellular] | several | - | SLC29A2 | -
transport of cortisol (cytosol to extracellular) | cortisol [cytosol] <=> cortisol [extracellular] | several | - | - | -
transport of corticosterone (cytosol to extracellular) | corticosterone [cytosol] <=> corticosterone [extracellular] | several | - | - | -
transport of 3-mercaptolactate-cysteine-disulfide (cytosol to extracellular) | 3-mercaptolactate-cysteine-disulfide [cytosol] => 3-mercaptolactate-cysteine-disulfide [extracellular] | several | - | - | -
transport of beta-carotene (cytosol to extracellular) | beta-carotene [cytosol] <=> beta-carotene [extracellular] | several | - | - | -
transport of dopamine-3-O-sulfate (cytosol to extracellular) | dopamine-3-O-sulfate [cytosol] => dopamine-3-O-sulfate [extracellular] | several | - | - | -
transport of selenate (extracellular to cytosol) | 3 Na+ [extracellular] + selenate [extracellular] => 3 Na+ [cytosol] + selenate [cytosol] | several | - | SLC13A1 | -
transport of D-tagatose (extracellular to cytosol) | D-tagatose [extracellular] => D-tagatose [cytosol] | several | - | - | 33715524
transport of phenylacetylglutamine (cytosol to extracellular) | phenylacetylglutamine [cytosol] <=> phenylacetylglutamine [extracellular] | several | - | - | -
transport of dehydroascorbic acid (cytosol to extracellular) | dehydroascorbic acid [cytosol] <=> dehydroascorbic acid [extracellular] | several | - | SLC2A3 or SLC2A1 or SLC2A4 | -
transport of 3,5,3-triiodothyronine-4-sulfate (cytosol to extracellular) | 3,5,3-triiodothyronine-4-sulfate [cytosol] => 3,5,3-triiodothyronine-4-sulfate [extracellular] | several | - | - | -
transport of testosterone glucuronide (cytosol to extracellular) | ATP [cytosol] + H2O [cytosol] + testosterone glucuronide [cytosol] => ADP [cytosol] + H+ [cytosol] + Pi [cytosol] + testosterone glucuronide [extracellular] | several | - | ABCC1 | -
transport of testosterone (cytosol to extracellular) | testosterone [cytosol] <=> testosterone [extracellular] | several | - | - | -
transport of thiosulfate (extracellular to cytosol) | 3 Na+ [extracellular] + thiosulfate [extracellular] => 3 Na+ [cytosol] + thiosulfate [cytosol] | several | - | SLC13A1 | -
transport of thromboxane A2 (cytosol to extracellular) | thromboxane A2 [cytosol] <=> thromboxane A2 [extracellular] | several | - | - | -
transport of 12-hydroxydodecanoic acid (cytosol to extracellular) | 12-hydroxydodecanoic acid [cytosol] <=> 12-hydroxydodecanoic acid [extracellular] | several | - | - | -
transport of 14-hydroxytetradecanoic acid (cytosol to extracellular) | 14-hydroxytetradecanoic acid [cytosol] <=> 14-hydroxytetradecanoic acid [extracellular] | several | - | - | -
transport of 16-hydroxyhexadecanoic acid (cytosol to extracellular) | 16-hydroxyhexadecanoic acid [cytosol] <=> 16-hydroxyhexadecanoic acid [extracellular] | several | - | - | -
transport of 19-hydroxytestosterone (cytosol to extracellular) | 19-hydroxytestosterone [cytosol] <=> 19-hydroxytestosterone [extracellular] | several | - | - | -
transport of aflatoxin B1-exo-8,9-epoxide (cytosol to extracellular) | aflatoxin B1-exo-8,9-epoxide [cytosol] <=> aflatoxin B1-exo-8,9-epoxide [extracellular] | several | - | - | -
transport of estradiol-17beta (cytosol to extracellular) | estradiol-17beta [cytosol] <=> estradiol-17beta [extracellular] | several | - | - | -
transport of IV3NeuAc,III3Fuc-nLc4Cer (cytosol to extracellular) | IV3NeuAc,III3Fuc-nLc4Cer [cytosol] <=> IV3NeuAc,III3Fuc-nLc4Cer [extracellular] | several | - | - | -
transport of globoside (cytosol to extracellular) | globoside [cytosol] <=> globoside [extracellular] | several | - | - | -
transport of GD1beta (cytosol to extracellular) | GD1beta [cytosol] <=> GD1beta [extracellular] | several | - | - | -
transport of GD1c (cytosol to extracellular) | GD1c [cytosol] <=> GD1c [extracellular] | several | - | - | -
H+/K+-exchanging ATPase | ATP [cytosol] + H2O [cytosol] + K+ [extracellular] => ADP [cytosol] + H+ [extracellular] + K+ [cytosol] + Pi [cytosol] | several | 7.2.2.19 | (ATP4A and ATP4B) or (ATP12A and ATP4B) | 11341842, 2160952
transport of glycerate (cytosol to extracellular) | glycerate [cytosol] => glycerate [extracellular] | several | - | - | -
transport of GP1calpha (cytosol to extracellular) | GP1calpha [cytosol] <=> GP1calpha [extracellular] | several | - | - | -
transport of GP1c (cytosol to extracellular) | GP1c [cytosol] <=> GP1c [extracellular] | several | - | - | -
transport of GQ1balpha (cytosol to extracellular) | GQ1balpha [cytosol] <=> GQ1balpha [extracellular] | several | - | - | -
transport of GQ1b (cytosol to extracellular) | GQ1b [cytosol] <=> GQ1b [extracellular] | several | - | - | -
transport of GT1a (cytosol to extracellular) | GT1a [cytosol] <=> GT1a [extracellular] | several | - | - | -
transport of 4-hydroxy-17beta-estradiol (cytosol to extracellular) | 4-hydroxy-17beta-estradiol [cytosol] <=> 4-hydroxy-17beta-estradiol [extracellular] | several | - | - | -
transport of 4-hydroxyphenylacetate (cytosol to extracellular) | 4-hydroxyphenylacetate [cytosol] <=> 4-hydroxyphenylacetate [extracellular] | several | - | - | -
transport of lactose (Golgi apparatus to cytosol) | lactose [Golgi apparatus] => lactose [cytosol] | several | - | - | -
transport of lactose (cytosol to lysosome) | lactose [cytosol] <=> lactose [lysosome] | several | - | - | -
transport of Na+ (extracellular to cytosol) and NH3 (cytosol to extracellular) | Na+ [extracellular] + NH3 [cytosol] => Na+ [cytosol] + NH3 [extracellular] | several | - | - | -
transport of (1R,2S)-naphthalene 1,2-oxide (cytosol to extracellular) | (1R,2S)-naphthalene 1,2-oxide [cytosol] <=> (1R,2S)-naphthalene 1,2-oxide [extracellular] | several | - | - | -
transport of progesterone (cytosol to extracellular) | progesterone [cytosol] <=> progesterone [extracellular] | several | - | - | -
transport of XTP (cytosol to extracellular) | XTP [cytosol] <=> XTP [extracellular] | several | - | - | -
transport of itaconate (cytosol to extracellular) | itaconate [cytosol] <=> itaconate [extracellular] | several | - | - | -
transport of estriol (cytosol to extracellular) | estriol [cytosol] <=> estriol [extracellular] | several | - | - | -
transport of D-arginine (cytosol to extracellular) | D-arginine [cytosol] <=> D-arginine [extracellular] | several | - | - | -
transport of ADP-glucose (cytosol to extracellular) | ADP-glucose [cytosol] <=> ADP-glucose [extracellular] | several | - | - | -
transport of ADP-mannose (cytosol to extracellular) | ADP-mannose [cytosol] <=> ADP-mannose [extracellular] | several | - | - | -
transport of D-ribulose (cytosol to extracellular) | D-ribulose [cytosol] <=> D-ribulose [extracellular] | several | - | - | -
transport of glucose-1,6-bisphosphate (cytosol to extracellular) | glucose-1,6-bisphosphate [cytosol] <=> glucose-1,6-bisphosphate [extracellular] | several | - | - | -
transport of hyodeoxycholate (cytosol to extracellular) | hyodeoxycholate [cytosol] <=> hyodeoxycholate [extracellular] | several | - | - | -
transport of glycodeoxycholate (cytosol to extracellular) | glycodeoxycholate [cytosol] <=> glycodeoxycholate [extracellular] | several | - | - | -
transport of adrenaline (cytosol to extracellular) | adrenaline [cytosol] <=> adrenaline [extracellular] | several | - | SLC22A2 or SLC29A4 or SLC22A1 | -
transport of agmatine (cytosol to extracellular) | agmatine [cytosol] <=> agmatine [extracellular] | several | - | SLC22A2 | -
transport of Fe3+ (extracellular to cytosol) | Fe3+ [extracellular] => Fe3+ [cytosol] | several | - | HEPH or SLC40A1 | -
transport of lipoic acid (extracellular to cytosol) | lipoic acid [extracellular] + 2 Na+ [extracellular] => lipoic acid [cytosol] + 2 Na+ [cytosol] | several | - | SLC5A6 | 9516450, 10329687, 15561972
transport of L-iduronic acid (cytosol to extracellular) | L-iduronic acid [cytosol] => L-iduronic acid [extracellular] | several | - | - | -
transport of 4-aminobutanal (cytosol to extracellular) | 4-aminobutanal [cytosol] <=> 4-aminobutanal [extracellular] | several | - | - | -
transport of alloxan (cytosol to extracellular) | alloxan [cytosol] <=> alloxan [extracellular] | several | - | - | -
transport of sphingosine (cytosol to extracellular) | sphingosine [cytosol] <=> sphingosine [extracellular] | several | - | - | -
transport of ADP-ribose-2-phosphate (cytosol to extracellular) | ADP-ribose-2-phosphate [cytosol] <=> ADP-ribose-2-phosphate [extracellular] | several | - | - | -
transport of G00040 (cytosol to extracellular) | G00040 [cytosol] <=> G00040 [extracellular] | several | - | - | -
transport of G00079 (cytosol to extracellular) | G00079 [cytosol] <=> G00079 [extracellular] | several | - | - | -
transport of G00082 (cytosol to extracellular) | G00082 [cytosol] <=> G00082 [extracellular] | several | - | - | -
transport of G00083 (cytosol to extracellular) | G00083 [cytosol] <=> G00083 [extracellular] | several | - | - | -
transport of V3(NeuAc)2-Gb5Cer (cytosol to extracellular) | V3(NeuAc)2-Gb5Cer [cytosol] <=> V3(NeuAc)2-Gb5Cer [extracellular] | several | - | - | -
transport of G00086 (cytosol to extracellular) | G00086 [cytosol] <=> G00086 [extracellular] | several | - | - | -
transport of homovanillate (cytosol to extracellular) | homovanillate [cytosol] => homovanillate [extracellular] | several | - | - | -
transport of 4-hydroxyretinoic acid (cytosol to extracellular) | 4-hydroxy-all-trans-retinoate [cytosol] <=> 4-hydroxy-all-trans-retinoate [extracellular] | several | - | - | -
transport of 3-deoxy-D-glycero-D-galacto-2-nonulosonic acid (cytosol to extracellular) | 3-deoxy-D-glycero-D-galacto-2-nonulosonic acid [cytosol] <=> 3-deoxy-D-glycero-D-galacto-2-nonulosonic acid [extracellular] | several | - | - | -
transport of eumelanin (cytosol to extracellular) | eumelanin [cytosol] <=> eumelanin [extracellular] | several | - | - | -
transport of dolichol (cytosol to extracellular) | dolichol [cytosol] => dolichol [extracellular] | several | - | - | -
transport of glycogen (cytosol to extracellular) | glycogen [cytosol] <=> glycogen [extracellular] | several | - | - | -
transport of D-glucitol (cytosol to extracellular) | D-glucitol [cytosol] <=> D-glucitol [extracellular] | several | - | ARCN1 or COPE or COPG2 or COPG1 | -
transport of creatine-phosphate (mitochondria to cytosol) | creatine-phosphate [mitochondria] => creatine-phosphate [cytosol] | several | - | - | -
Transport of Creatine Phosphate, Extracellular (Assumed Diffusion) | creatine-phosphate [cytosol] <=> creatine-phosphate [extracellular] | several | - | - | -
transport of (S)-3-sulfolactate (mitochondria to cytosol) | (S)-3-sulfolactate [mitochondria] => (S)-3-sulfolactate [cytosol] | several | - | - | -
transport of (S)-3-sulfolactate (cytosol to extracellular) | (S)-3-sulfolactate [cytosol] => (S)-3-sulfolactate [extracellular] | several | - | - | -
transport of SAM (cytosol to mitochondria) | SAM [cytosol] => SAM [mitochondria] | several | - | SLC25A26 | 14674884
transport of FAD (cytosol to mitochondria) | FAD [cytosol] => FAD [mitochondria] | several | - | SLC25A32 | 32166001
transport of pentanoyl-CoA (cytosol to mitochondria) | pentanoyl-CoA [cytosol] <=> pentanoyl-CoA [mitochondria] | several | - | - | -
transport of heptanoyl-CoA (cytosol to mitochondria) | heptanoyl-CoA [cytosol] <=> heptanoyl-CoA [mitochondria] | several | - | - | -
transport of octanoyl-CoA (cytosol to mitochondria) | octanoyl-CoA [cytosol] <=> octanoyl-CoA [mitochondria] | several | - | - | -
transport of nonanoyl-CoA (cytosol to mitochondria) | nonanoyl-CoA [cytosol] <=> nonanoyl-CoA [mitochondria] | several | - | - | -
transport of decanoyl-CoA (cytosol to mitochondria) | decanoyl-CoA [cytosol] <=> decanoyl-CoA [mitochondria] | several | - | - | -
transport of undecanoyl-CoA (cytosol to mitochondria) | undecanoyl-CoA [cytosol] <=> undecanoyl-CoA [mitochondria] | several | - | - | -

Subsystem: Transport reactions